Pathway figure: AvrPtoB virulence activity in Arabidopsis
Paper: Advances in experimental methods for the elucidation of Pseudomonas syringae effector function with a focus on AvrPtoB. KATHY R. MUNKVOLD, et al. Mol Plant Pathol. 2009 Nov;10(6):777-793. PMC2835503, F2
Candidate Homo sapiens genes, from OCR of the figure and alias matching: BAK1

Caption: AvrPtoB virulence activity in Arabidopsis. (A) In the absence of AvrPtoB, FLS2 and CERK1 recognize flagellin and an unknown molecule as pathogen (or microbe)‐associated molecular patterns (PAMPs), respectively, leading to PAMP‐triggered immunity (PTI). (B) Delivery of the N‐terminal region of AvrPtoB suppresses the induction of PTI by flagellin by disrupting the FLS2–BAK1 complex necessary for signalling and by possibly inhibiting FLS2 and CERK1 kinase activity. (C) Delivery of full‐length AvrPtoB suppresses PTI in the same manner as the N‐terminal region. In addition, the C‐terminal E3 ubiquitin ligase domain may promote ubiquitination of FLS2 and CERK1, either directly or by the endogenous receptor recycling pathway that functions through the 26S proteasome or the vacuolar degradation pathways. Degradation of the activated receptors may provide insurance that the receptor remains inactive after AvrPtoB dissociates and frees up the effector to act on another substrate.
